Organism: Mus musculus
Assembly: Heteropentamer

Components:
1. Chrnb3 processed chain (Neuronal acetylcholine receptor subunit beta-3, UniProt Q8BMN3-PRO_0000000384)
2. Chrna3 processed chain (Neuronal acetylcholine receptor subunit alpha-3, UniProt Q8R4G9-PRO_0000000347)
3. Chrnb2 processed chain (Neuronal acetylcholine receptor subunit beta-2, UniProt Q9ERK7-PRO_0000000380)
4. Chrna6 processed chain (Neuronal acetylcholine receptor subunit alpha-6, UniProt Q9R0W9-PRO_0000000361)

Ligands: acetylcholine (CHEBI:15355); nicotine (CHEBI:18723)
Evidence: biological system reconstruction evidence based on homology evidence used in manual assertion (ECO:0005610)
References: PMID 19126755, PMID 10353988, PMID 25460185, PMID 19481063, PMID 10385679, PMID 19498417, PMID 11044728

Complex: Neuronal nicotinic acetylcholine receptor complex, alpha3-alpha6-beta2-beta3
Complex Portal accession: CPX-202
Also called: neuronal nicotinic acetylcholine-gated cation channel complex; neuronal nicotinic cholinergic receptor complex; neuronal acetylcholine receptor; alpha3-alpha6-beta2-beta3; neuronal nicotinic acetylcholine-gated receptor complex; neuronal nicotinic acetylcholine-gated receptor-channel complex; ionotropic acetylcholine receptor complex; neuronal nicotinic acetylcholine-gated ion channel complex

A ligand-gated ion channel receptor complex that is sensitive to endogenous achetylcholine and exogenous nicotinic agents. Ligand binding causes a conformational change of the receptor resulting in the formation of a pore that is permeable to Na+ and/or Ca2+ (inward) and K+ (outward) thereby depolarising the neuron. Mediates fast, short-lived synaptic transmission of neurotransmitters. Upregulated by pro-inflammatory cytokines, like TNF-alpha.

Properties: Pentamer with probable stoichiometry of 2x alpha3-1x beta2-1x alpha5-1x beta3. The alpha subunit always supplies the ‘plus’-side of the ligand binding interface and determines ligand affinity whilst any subunit can supply the ‘minus’-binding side which determines ligand selectivity. At least two ligand binding sides are present. The beta3 subunit can only occupy the 5th position and does not contribute to the ligand binding interfaces. Each subunit has four transmembrane domains and the transmembrane domains 2 line the channel influencing channel conductance and ion selectivity. Signal sequences guide cotranslational assembly in the ER membrane. Palmitoylation of cysteine residues during assembly influence cell-specific expression on the plasma membrane. N-linked, NH2-terminal glycosylation is required for insertion into the plasma membrane. Phosphorylation of the cytoplasmic loop regulates assembly, expression and function. MW ~290 kD for pentamer.

Gene Ontology: acetylcholine binding (GO:0042166); acetylcholine-gated cation channel activity (GO:0022848); membrane depolarization (GO:0051899); nicotinic acetylcholine-gated receptor-channel complex (GO:0005892)